Type: protein
Organism: Homo sapiens

Targets:
[this protein] down-regulates BCL6 by binding. PMID 22113614
[this protein] down-regulates DTL by binding. PMID 23478441
[this protein] down-regulates TP53 by neddylation at Lys321, Lys320. PMID 17098746

Regulator: FBXO11
Identifier: Q86XK2
Protein name: F-box only protein 11